Text mining of the figure suggests these Homo sapiens genes: ALOX15, ALOX12, BED, LTBR, PTGIR

Caption: Effect of Rhodiola extracts on the eicosanoid signaling pathway. Arachidonic acid (AA) was released from membrane phospholipids by phospholipase A2 (PLA2) and then converted to eicosanoids by two types of enzymes: (i) prostaglandin endoperoxide synthases (PTGS), commonly referred to as cyclooxygenases (COX-1 and COX-2), catalyze the key step in the synthesis of prostaglandin H2 (PGH2), which is converted into pro-inflammatory thromboxanes (TXs), prostaglandins (PGE, PGF, and PGD), and prostacyclins (PGI). (ii) The lipoxygenases include ALOX5, ALOX12, and ALOX15. ALOX5 catalyzes the key step in the conversion of AA to pro-inflammatory leukotriene A4, B4, and C4. ALOX12 synthesizes pro-inflammatory 12(S)-HETE [12(S)-hydroxyeicosatetraenoic acid]. ALOX15, in concert with ALOX5, is involved in forming anti-inflammatory lipoxins A4 and B4. Eicosanoid receptors belong to the family of G-protein-coupled receptors. Some of these receptors include BLT-1,-2 CYSLTR1, and CYSLTR2 for pro-inflammatory leukotrienes; PTGERs for prostaglandin E2; PTGFR for pro-inflammatory prostaglandin F2; PTGDR for prostaglandin D2; and TBXA2R for pro-inflammatory thromboxane A2. Eicosanoids transduce signals via their membrane receptors and mediate complex biological processes like inflammation, vascular permeability, allergic reactions, labor induction, and carcinogenesis. Downstream effect analysis reveals predicted pharmacological effects of Rhodiola mediated by eicosanoid signaling pathways [68]
Paper: Adaptogens in Long-Lasting Brain Fatigue: An Insight from Systems Biology and Network Pharmacology. Alexander Panossian, et al. Pharmaceuticals (Basel). 2025 Feb;18(2). PMC12128733, F9
Pathway figure: Effect of Rhodiola extracts on the eicosanoid signaling pathway
